Organism: Lactobacillus brevis ATCC 367
Source: RegPrecise 3
Regulator type: RNA regulatory element
Size: 1 genes in 1 operons
Method: comparative genomics reconstruction; positions are relative to the first gene's start codon

Regulated operons:
Operon rpsO
  Element: CACCGCCGGCTTACT... at -53 (score 13.9)
  rpsO (LVIS_1392): SSU ribosomal protein S15p (S13e)

Regulon: S15 regulon
Biological process: Ribosome biogenesis
Regulator family: RF00114
Regulog: S15 - Lactobacillaceae
